EC 1.3.1.10, enoyl-[acyl-carrier-protein] reductase (NADPH, B-specific) (SABIO-RK enzyme)
Other names: acyl-[acyl-carrier protein]:NADP+ oxidoreductase (B-specific); acyl-ACP dehydrogenase; reductase, enoyl-[acyl carrier protein] (reduced nicotinamide adenine dinucleotide phosphate); NADPH 2-enoyl Co A reductase; enoyl acyl-carrier-protein reductase; enoyl-ACP reductase; enoyl-[acyl-carrier-protein] reductase (NADPH, B-specific); acyl-[acyl-carrier-protein]:NADP+ oxidoreductase (B-specific)
Class: Oxidoreductases > Acting on the CH-CH group of donors > With NAD(+) or NADP(+) as acceptor

Reactions measured:
- NADP+ + Acyl-[acyl-carrier protein] <-> H+ + NADPH + trans-2,3-Dehydroacyl-[acyl-carrier protein]
- NADP+ + Butyryl-[acp] <-> H+ + NADPH + But-2-enoyl-[acyl-carrier protein]
- NADP+ + Dodecanoyl-[acyl-carrier protein] <-> H+ + NADPH + trans-Dodec-2-enoyl-[acp]
- NADP+ + Hexanoyl-[acp] <-> H+ + NADPH + trans-Hex-2-enoyl-[acp]
- NADP+ + Octanoyl-[acp] <-> H+ + NADPH + trans-Oct-2-enoyl-[acp]
- NADP+ + Decanoyl-[acp] <-> H+ + NADPH + trans-Dec-2-enoyl-[acp]
- NADP+ + Tetradecanoyl-[acp] <-> H+ + NADPH + trans-Tetradec-2-enoyl-[acp]
- NADP+ + Hexadecanoyl-[acp] <-> H+ + NADPH + trans-Hexadec-2-enoyl-[acp]
- H+ + NADPH + Crotonoyl-CoA <-> NADP+ + Butanoyl-CoA
- H+ + NADPH + Dodecenoyl-CoA <-> NADP+ + Lauroyl-CoA
- H+ + NADPH + Octenoyl-CoA <-> NADP+ + Octanoyl-CoA